Organism: Pyrobaculum aerophilum (strain ATCC 51768 / DSM 7523 / JCM 9630 / CIP 104966 / NBRC 100827 / IM2)

Member: Probable GTP 3',8-cyclase, gene moaA (PAE0814), UniProt Q8ZYE5, EC 4.1.99.22
  GTP + AH2 + S-adenosyl-L-methionine = (8S)-3',8-cyclo-7,8-dihydroguanosine 5'-triphosphate + 5'-deoxyadenosine + L-methionine + A + H(+) [RHEA:49576]
  Cofactors: [4Fe-4S] cluster
  Evidence for the pathway: by sequence model
Member: Probable cyclic pyranopterin monophosphate synthase, gene moaC (PAE0799), UniProt Q8ZYF8, EC 4.6.1.17
  (8S)-3',8-cyclo-7,8-dihydroguanosine 5'-triphosphate = cyclic pyranopterin phosphate + diphosphate [RHEA:49580]
  Function: Catalyzes the conversion of (8S)-3',8-cyclo-7,8-dihydroguanosine 5'-triphosphate to cyclic pyranopterin monophosphate (cPMP).
  Evidence for the pathway: by similarity

Pathway: molybdopterin biosynthesis (cofactor biosynthesis) in Pyrobaculum aerophilum (strain ATCC 51768 / DSM 7523 / JCM 9630 / CIP 104966 / NBRC 100827 / IM2).
